# Two-component system (part 2 of 2)
KEGG reference pathway map02020

[Orthologs on the map]
* two-component system, LytTR family, response regulator LytT (lytT, lytR, K07705)
* two-component system, LytTR family, sensor histidine kinase AgrC (agrC, blpH, K07706) [EC 2.7.13.3]
* two-component system, LytTR family, response regulator AgrA (agrA, blpR, K07707)
* two-component system, NtrC family, nitrogen regulation sensor histidine kinase GlnL (glnL, ntrB, K07708) [EC 2.7.13.3]: E. coli glnL
* two-component system, NtrC family, sensor histidine kinase HydH (zraS, hydH, K07709) [EC 2.7.13.3]: E. coli zraS
* two-component system, NtrC family, sensor histidine kinase AtoS (atoS, K07710) [EC 2.7.13.3]: E. coli atoS
* two-component system, NtrC family, sensor histidine kinase GlrK (glrK, qseE, K07711) [EC 2.7.13.3]: E. coli glrK
* two-component system, NtrC family, nitrogen regulation response regulator GlnG (glnG, ntrC, K07712): E. coli glnG
* two-component system, NtrC family, response regulator HydG (zraR, hydG, K07713): E. coli zraR
* two-component system, NtrC family, response regulator AtoC (atoC, K07714): E. coli atoC
* two-component system, NtrC family, response regulator GlrR (glrR, qseF, K07715): E. coli glrR
* two-component system, cell cycle sensor histidine kinase PleC (pleC, K07716) [EC 2.7.13.3]
* two-component system, sensor histidine kinase GlnK (glnK, K07717) [EC 2.7.13.3]
* two-component system, sensor histidine kinase YesM (yesM, K07718) [EC 2.7.13.3]
* two-component system, response regulator GlnL (glnL, K07719)
* two-component system, response regulator YesN (yesN, K07720)
* two-component system, OmpR family, sensor histidine kinase SenX3 (senX3, K07768) [EC 2.7.13.3]
* two-component system, OmpR family, sensor histidine kinase NblS (nblS, dfr, K07769) [EC 2.7.13.3]
* two-component system, OmpR family, response regulator CssR (cssR, K07770)
* two-component system, OmpR family, response regulator BasR (basR, K07771): E. coli basR
* two-component system, OmpR family, torCAD operon response regulator TorR (torR, K07772): E. coli torR
* two-component system, OmpR family, aerobic respiration control protein ArcA (arcA, K07773): E. coli arcA
* two-component system, OmpR family, response regulator TctD (tctD, K07774)
* two-component system, OmpR family, response regulator ResD (resD, K07775)
* two-component system, OmpR family, response regulator RegX3 (regX3, K07776)
* two-component system, NarL family, sensor histidine kinase DegS (degS, K07777) [EC 2.7.13.3]
* two-component system, NarL family, sensor histidine kinase DesK (desK, K07778) [EC 2.7.13.3]
* AraC family transcriptional regulator, transcriptional regulator required for anaerobic and stationary phase induction of genes (appY, K07780): E. coli appY
* LuxR family transcriptional regulator, capsular biosynthesis positive transcription factor (rcsA, K07781): E. coli rcsA
* LuxR family transcriptional regulator, quorum-sensing system regulator SdiA (sdiA, K07782): E. coli sdiA
* MFS transporter, OPA family, sugar phosphate sensor protein UhpC (uhpC, K07783): E. coli uhpC
* MFS transporter, OPA family, hexose phosphate transport protein UhpT (uhpT, K07784): E. coli uhpT
* MFS transporter, NRE family, putaive nickel resistance protein (nrsD, nreB, K07785)
* MFS transporter, DHA2 family, multidrug resistance protein (emrY, K07786): E. coli emrY
* copper/silver efflux system protein (cusA, silA, K07787): E. coli cusA
* multidrug efflux pump (mdtB, K07788): E. coli mdtB
* multidrug efflux pump (mdtC, K07789): E. coli mdtC
* putative membrane protein PagO (pagO, K07790)
* anaerobic C4-dicarboxylate transporter DcuB (dcuB, K07792): E. coli dcuB
* putative tricarboxylic transport membrane protein (tctA, K07793)
* putative tricarboxylic transport membrane protein (tctB, K07794)
* putative tricarboxylic transport membrane protein (tctC, K07795)
* outer membrane protein, copper/silver efflux system (cusC, silC, K07796): E. coli cusC
* multidrug resistance protein K (emrK, K07797): E. coli emrK
* membrane fusion protein, copper/silver efflux system (cusB, silB, K07798): E. coli cusB
* membrane fusion protein, multidrug efflux system (mdtA, K07799): E. coli mdtA
* AgrD protein (agrD, K07800)
* PhoPQ-activated protein (pagK, K07801)
* zinc resistance-associated protein (zraP, K07803): E. coli zraP
* putatice virulence related protein PagC (pagC, K07804)
* putative membrane protein PagD (pagD, K07805)
* UDP-4-amino-4-deoxy-L-arabinose-oxoglutarate aminotransferase (arnB, pmrH, K07806) [EC 2.6.1.87]: E. coli arnB
* Cu(I)/Ag(I) efflux system periplasmic protein CusF (cusF, K07810): E. coli cusF
* trimethylamine-N-oxide reductase (cytochrome c) (torA, K07811) [EC 1.7.2.3]: E. coli torA
* accessory gene regulator B (agrB, K07813)
* two-component system, LytTR family, sensor histidine kinase AlgZ (algZ, K08082) [EC 2.7.13.3]
* two-component system, LytTR family, response regulator AlgR (algR, K08083)
* MFS transporter, OFA family, oxalate/formate antiporter (oxlT, K08177): E. coli yhjX
* formate dehydrogenase-N, alpha subunit (fdnG, K08348) [EC 1.17.5.3]: E. coli fdnG
* formate dehydrogenase-N, beta subunit (fdnH, K08349): E. coli fdnH
* formate dehydrogenase-N, gamma subunit (fdnI, K08350): E. coli fdnI
* tetrathionate reductase subunit A (ttrA, K08357)
* tetrathionate reductase subunit B (ttrB, K08358)
* tetrathionate reductase subunit C (ttrC, K08359)
* putative serine protease PepD (pepD, K08372) [EC 3.4.21.-]
* two-component system, NtrC family, phosphoglycerate transport system sensor histidine kinase PgtB (pgtB, K08475) [EC 2.7.13.3]
* two-component system, NtrC family, phosphoglycerate transport system response regulator PgtA (pgtA, K08476)
* outer membrane protease E (pgtE, K08477) [EC 3.4.21.-]
* phosphoglycerate transport regulatory protein PgtC (pgtC, K08478)
* two-component system, OmpR family, clock-associated histidine kinase SasA (sasA, K08479) [EC 2.7.13.3]
* zinc D-Ala-D-Ala dipeptidase (vanX, K08641) [EC 3.4.13.22]: E. coli ddpX
* cytochrome c (CYC, K08738): human CYCS; budding yeast CYC7, CYC1
* light-harvesting complex 1 alpha chain (pufA, K08926)
* light-harvesting complex 1 beta chain (pufB, K08927)
* photosynthetic reaction center L subunit (pufL, K08928)
* photosynthetic reaction center M subunit (pufM, K08929)
* light-harvesting protein B-800-850 alpha chain (pucA, K08930)
* light-harvesting protein B-800-850 beta chain (pucB, K08939)
* taxis protein CheF (cheF, K09156)
* acid phosphatase (class A) (phoN, K09474) [EC 3.1.3.2]
* outer membrane pore protein C (ompC, K09475): E. coli ompC
* outer membrane pore protein F (ompF, K09476): E. coli ompF
* citrate:succinate antiporter (citT, K09477): E. coli citT
* sodium transport system permease protein (natB, K09696)
* sodium transport system ATP-binding protein (natA, K09697) [EC 7.2.2.4]
* hemin transport system permease protein (hrtB, K09813)
* hemin transport system ATP-binding protein (hrtA, K09814) [EC 7.6.2.-]
* glutamate/aspartate transport system substrate-binding protein (gltI, aatJ, K10001): E. coli gltI
* glutamate/aspartate transport system permease protein (gltK, aatM, K10002): E. coli gltK
* glutamate/aspartate transport system permease protein (gltJ, aatQ, K10003): E. coli gltJ
* glutamate/aspartate transport system ATP-binding protein (gltL, aatP, K10004) [EC 7.4.2.1]: E. coli gltL
* two-component system, NtrC family, C4-dicarboxylate transport sensor histidine kinase DctB (dctB, K10125) [EC 2.7.13.3]
* two-component system, NtrC family, C4-dicarboxylate transport response regulator DctD (dctD, K10126)
* acyl-lipid omega-6 desaturase (Delta-12 desaturase) (FAD6, desA, K10255) [EC 1.14.19.23, 1.14.19.45]
* two-component system, OmpR family, sensor histidine kinase SaeS (saeS, K10681) [EC 2.7.13.3]
* two-component system, OmpR family, response regulator SaeR (saeR, K10682)
* two-component system, OmpR family, response regulator RpaA (rpaA, K10697)
* two-component system, sensor histidine kinase RpfC (rpfC, K10715) [EC 2.7.13.3]
* MFS transporter, NNP family, putative nitrate transporter (narT, K10850)
* nitrogen regulatory protein A (nreA, K10851)
* two-component system, autoinducer 2 sensor kinase/phosphatase LuxQ (luxQ, K10909) [EC 2.7.13.3, 3.1.3.-]
* autoinducer 2-binding periplasmic protein LuxP (luxP, K10910)
* two-component system, phosphorelay protein LuxU (luxU, K10911)
* two-component system, repressor protein LuxO (luxO, K10912)
* TetR/AcrR family transcriptional regulator, hemagglutinin/protease regulatory protein (hapR, luxR, K10913)
* CRP/FNR family transcriptional regulator, cyclic AMP receptor protein (crp, K10914): E. coli crp
* two-component system, CAI-1 autoinducer sensor kinase/phosphatase CqsS (cqsS, K10916) [EC 2.7.13.3, 3.1.3.-]
* sigma-54 dependent transcriptional regulator, flagellar regulatory protein (flrA, fleQ, K10941)
* two-component system, sensor histidine kinase FlrB (flrB, fleS, K10942) [EC 2.7.13.3]
* two-component system, response regulator FlrC (flrC, fleR, K10943)
* aerobic C4-dicarboxylate transport protein (dctA, K11103): E. coli dctA
* mitogen-activated protein kinase kinase kinase (SSK2, K11230) [EC 2.7.11.25]: budding yeast SSK22, SSK2
* osomolarity two-component system, sensor histidine kinase SLN1 (SLN1, K11231) [EC 2.7.13.3]: budding yeast SLN1
* osomolarity two-component system, phosphorelay intermediate protein YPD1 (YPD1, K11232): budding yeast YPD1
* osomolarity two-component system, response regulator SSK1 (SSK1, K11233): budding yeast SSK1
* cation efflux system protein involved in nickel and cobalt tolerance (nrsA, czcA, K11326)
* membrane fusion protein, cation efflux system (nrsB, K11327)
* two-component system, OmpR family, Ni(II)-sensor and/or redox sensor kinase NrsS (nrsS, rppB, K11328) [EC 2.7.13.3]
* two-component system, OmpR family, response regulator RpaB (rpaB, K11329)
* two-component system, OmpR family, Ni(II)-responsive and/or redox-responsive regulator NrsR (nrsR, rppA, K11330)
* cation efflux system protein involved in nickel and cobalt tolerance (nrsC, K11331) [EC 3.2.1.17]
* two-component system, OmpR family, response regulator NblR (nblR, K11332)
* two-component system, chemotaxis family, sensor kinase Cph1 (cph1, K11354) [EC 2.7.13.3]
* two-component system, chemotaxis family, response regulator Rcp1 (rcp1, K11355)
* two-component system, sensor histidine kinase and response regulator (cikA, K11356) [EC 2.7.13.3]
* two-component system, cell cycle sensor histidine kinase DivJ (divJ, K11357) [EC 2.7.13.3]
* MFS transporter, OPA family, phosphoglycerate transporter protein (pgtP, K11382)
* two-component system, NtrC family, sensor histidine kinase KinB (kinB, K11383) [EC 2.7.13.3]
* two-component system, NtrC family, response regulator AlgB (algB, K11384)
* two-component system, cell cycle response regulator DivK (divK, K11443)
* two-component system, chemotaxis family, response regulator WspR (wspR, K11444) [EC 2.7.7.65]
* two-component system, OmpR family, manganese sensing sensor histidine kinase (manS, K11520) [EC 2.7.13.3]
* two-component system, OmpR family, manganese sensing response regulator (manR, K11521)
* two-component system, chemotaxis family, response regulator PixG (pixG, K11522)
* two-component system, chemotaxis family, response regulator PixH (pixH, K11523)
* positive phototaxis protein PixI (pixI, K11524)
* methyl-accepting chemotaxis protein PixJ (pixJ, K11525)
* two-component system, chemotaxis family, sensor histidine kinase and response regulator PixL (pixL, K11526)
* manganese transport system substrate-binding protein (mntC, K11601)
* manganese transport system permease protein (mntB, K11602)
* manganese transport system ATP-binding protein (mntA, K11603) [EC 7.2.2.5]
* two-component system, CitB family, sensor histidine kinase MalK (yufL, malK, K11614) [EC 2.7.13.3]
* two-component system, CitB family, response regulator MalR (malR, K11615)
* malate:Na+ symporter (maeN, K11616)
* two-component system, NarL family, sensor histidine kinase LiaS (liaS, K11617) [EC 2.7.13.3]
* two-component system, NarL family, response regulator LiaR (liaR, K11618)
* lia operon protein LiaI (liaI, K11619)
* lia operon protein LiaH (liaH, K11620)
* lia operon protein LiaG (liaG, K11621)
* lia operon protein LiaF (liaF, K11622)
* two-component system, NarL family, sensor histidine kinase YdfH (ydfH, K11623) [EC 2.7.13.3]
* two-component system, NarL family, response regulator YdfI (ydfI, K11624)
* membrane protein YdfJ (ydfJ, K11625)
* putative sodium/glutamine symporter (glnT, K11626)
* two-component system, OmpR family, bacitracin resistance sensor histidine kinase BceS (bceS, K11629) [EC 2.7.13.3]
* two-component system, OmpR family, bacitracin resistance response regulator BceR (bceR, K11630)
* bacitracin transport system ATP-binding protein (bceA, vraD, K11631)
* bacitracin transport system permease protein (bceB, vraE, K11632)
* two-component system, OmpR family, sensor histidine kinase YxdK (yxdK, K11633) [EC 2.7.13.3]
* two-component system, OmpR family, response regulator YxdJ (yxdJ, K11634)
* putative ABC transport system ATP-binding protein (yxdL, K11635)
* putative ABC transport system permease protein (yxdM, K11636)
* two-component system, CitB family, sensor histidine kinase CitS (citS, K11637) [EC 2.7.13.3]
* two-component system, CitB family, response regulator CitT (citT, K11638)
* Mg2+/citrate complex secondary transporter (citM, K11639)
* two-component system, LytTR family, sensor histidine kinase NatK (natK, K11640) [EC 2.7.13.3]
* two-component system, LytTR family, response regulator NatR (natR, K11641)
* TRAP-type transport system periplasmic protein (dctP, yiaO, K11688): E. coli yiaO
* TRAP-type transport system small permease protein (dctQ, yiaM, K11689): E. coli yiaM
* TRAP-type transport system large permease protein (dctM, yiaN, K11690): E. coli yiaN
* two-component system, CitB family, sensor histidine kinase DctS (dctS, K11691) [EC 2.7.13.3]
* two-component system, CitB family, response regulator DctR (dctR, K11692)
* two-component system, LuxR family, sensor histidine kinase DctS (dctS, K11711) [EC 2.7.13.3]
* two-component system, LuxR family, response regulator DctR (dctR, K11712)
* ATP-binding cassette, subfamily C, bacterial, competence factor transporting protein (comA, K12292) [EC 3.4.22.-]
* competence factor transport accessory protein ComB (comB, K12293)
* two-component system, LytTR family, sensor histidine kinase ComD (comD, K12294) [EC 2.7.13.3]
* two-component system, LytTR family, response regulator ComE (comE, K12295)
* competence protein ComX (comX1_2, K12296)
* outer membrane protein (tolC, bepC, K12340): E. coli tolC
* competence-stimulating peptide (comC, K12415)
* tight adherence protein B (tadB, K12510)
* tight adherence protein C (tadC, K12511)
* ATP-binding cassette, subfamily B, bacterial RtxB (rtxB, fitA, K12530)
* ATP-binding cassette, subfamily B, bacterial RtxE (rtxE, fitC, K12531)
* membrane fusion protein, RTX toxin transport system (rtxD, fitB, K12532)
* two-component system, LuxR family, sensor histidine kinase TtrS (ttrS, K13040) [EC 2.7.13.3]
* two-component system, LuxR family, response regulator TtrR (ttrR, K13041)
* acyl homoserine lactone synthase (rhlI, phzI, K13061) [EC 2.3.1.184]
* chemotaxis protein methyltransferase WspC (wspC, K13486)
* methyl-accepting chemotaxis protein WspA (wspA, K13487)
* chemotaxis-related protein WspB (wspB, K13488)
* chemotaxis-related protein WspD (wspD, K13489)
* two-component system, chemotaxis family, sensor histidine kinase and response regulator WspE (wspE, K13490)
* two-component system, chemotaxis family, response regulator WspF (wspF, K13491) [EC 3.1.1.61]
* two-component system, sporulation sensor kinase D (kinD, K13532) [EC 2.7.13.3]
* two-component system, sporulation sensor kinase E (kinE, K13533) [EC 2.7.13.3]
* two-component system, cell cycle response regulator CtrA (ctrA, K13584)
* two-component system, cell cycle sensor histidine kinase and response regulator CckA (cckA, K13587) [EC 2.7.13.3]
* histidine phosphotransferase ChpT (chpT, K13588)
* two-component system, cell cycle response regulator CpdR (cpdR, K13589)
* two-component system, NtrC family, nitrogen regulation sensor histidine kinase NtrY (ntrY, K13598) [EC 2.7.13.3]
* two-component system, NtrC family, nitrogen regulation response regulator NtrX (ntrX, K13599)
* two-component system, response regulator RpfG (rpfG, K13815)
* DSF synthase (rpfF, K13816)
* two-component system, chemotaxis family, CheB/CheR fusion protein (cheBR, K13924) [EC 2.1.1.80, 3.1.1.61]
* holo-ACP synthase / triphosphoribosyl-dephospho-CoA synthase (citXG, K13927) [EC 2.7.7.61, 2.4.2.52]
* photosynthetic reaction center H subunit (puhA, K13991)
* photosynthetic reaction center PufX protein (pufX, K13994)
* D-alanine--poly(phosphoribitol) ligase subunit 2 (dltC, K14188) [EC 6.1.1.13]
* phosphatidylglycerol lysyltransferase (mprF, fmtC, K14205) [EC 2.3.2.3]
* two-component system, LuxR family, secretion system sensor histidine kinase SsrA (ssrA, K14978)
* two-component system, LuxR family, secretion system response regulator SsrB (ssrB, K14979)
* two-component system, OmpR family, sensor histidine kinase ChvG (chvG, K14980) [EC 2.7.13.3]
* two-component system, OmpR family, response regulator ChvI (chvI, K14981)
* two-component system, OmpR family, sensor histidine kinase CiaH (ciaH, K14982) [EC 2.7.13.3]
* two-component system, OmpR family, response regulator CiaR (ciaR, K14983)
* two-component system, LuxR family, sensor kinase FixL (fixL, K14986) [EC 2.7.13.3]
* two-component system, LuxR family, response regulator FixJ (fixJ, K14987)
* two-component system, NarL family, secretion system sensor histidine kinase SalK (salK, K14988)
* two-component system, NarL family, secretion system response regulator SalR (salR, K14989)
* two-component system, sensor histidine kinase RegB (regB, regS, K15011) [EC 2.7.13.3]
* two-component system, response regulator RegA (regA, regR, K15012)
* D-alanine---(R)-lactate ligase (vanB, vanA, K15739) [EC 6.1.2.1]
* small regulatory RNA GlmY (glmY, K15841): E. coli glmY
* two-component system, autoinducer 1 sensor kinase/phosphatase LuxN (luxN, K15850) [EC 2.7.13.3, 3.1.3.-]
* quorum regulatory RNA Qrr (qrr, K15851)
* acyl transferase (luxD, K15853) [EC 2.3.1.-]
* alkanal monooxygenase beta chain (luxB, K15854) [EC 1.14.14.3]
* osomolarity two-component system, response regulator SKN7 (SKN7, K15859): budding yeast SKN7
* regulatory peptide CiaX (ciaX, K15860)
* CRP/FNR family transcriptional regulator, nitrogen fixation regulation protein (fixK, K15861)
* cytochrome c oxidase cbb3-type subunit I/II (ccoNO, K15862) [EC 7.1.1.9]
* botulinum neurotoxin type non-toxic component (ntnH, K16623)
* main hemagglutinin component (ha-33, K16624)
* hemagglutinin component HA-17 (ha-17, K16625)
* hemagglutinin components HA-22/23/53 (ha-70, K16626)
* tyrosine-protein kinase Etk/Wzc (etk-wzc, K16692) [EC 2.7.10.3]: E. coli etk, wzc
* EPS I polysaccharide export inner membrane protein EpsE (epsE, K16712)
* EPS I polysaccharide export inner membrane protein EpsF (epsF, K16713)
* two-component system, sensor histidine kinase AauS (aauS, K17060) [EC 2.7.13.3]
* two-component system, response regulator AauR (aauR, K17061)
* methionine sulfoxide reductase heme-binding subunit (msrQ, K17247): E. coli msrQ
* two-component system, OmpR family, sensor kinase ParS (parS, K18072) [EC 2.7.13.3]
* two-component system, OmpR family, response regulator ParR (parR, K18073)
* imipenem/basic amino acid-specific outer membrane pore (oprD, K18093) [EC 3.4.21.-]
* membrane fusion protein, multidrug efflux system (mexX, amrA, K18094)
* multidrug efflux pump (mexY, amrB, K18095)
* membrane fusion protein, multidrug efflux system (smeA, K18321)
* multidrug efflux pump (smeB, K18322)
* outer membrane protein, multidrug efflux system (smeC, K18323)
* multidrug efflux pump (acrD, K18324): E. coli acrD
* MFS transporter, DHA2 family, multidrug resistance protein (mdtD, K18326): E. coli mdtD
* two-component system, OmpR family, response regulator VanR (vanRB, vanR, K18344)
* two-component system, OmpR family, sensor histidine kinase VanS (vanSB, vanS, K18345) [EC 2.7.13.3]
* vancomycin resistance protein VanW (vanW, K18346)
* D-specific alpha-keto acid dehydrogenase (vanH, K18347) [EC 1.1.1.-]
* serine/alanine racemase (vanT, K18348) [EC 5.1.1.18, 5.1.1.1]
* two-component system, OmpR family, response regulator VanR (vanRC, vanRE, K18349)
* two-component system, OmpR family, sensor histidine kinase VanS (vanSC, vanSE, K18350) [EC 2.7.13.3]
* two-component system, OmpR family, sensor histidine kinase VanS (vanSAc, K18351) [EC 2.7.13.3]
* two-component system, OmpR family, response regulator VanR (vanRAc, K18352)
* vancomycin resistance protein VanJ (vanJ, K18353)
* vancomycin resistance protein VanK (vanK, K18354)
* two-component system, glycerol uptake and utilization response regulator (rrp1, K18444)
* D-alanine---D-serine ligase (vanC, vanE, K18856) [EC 6.3.2.35]
* zinc D-Ala-D-Ala dipeptidase/carboxypeptidase (vanXY, K18866) [EC 3.4.13.22, 3.4.17.14]
* two-component system, OmpR family, sensor histidine kinase ArlS (arlS, K18940) [EC 2.7.13.3]
* two-component system, OmpR family, response regulator ArlR (arlR, K18941)
* two-component system, OmpR family, sensor kinase Ihk (ihk, K18986) [EC 2.7.13.3]
* two-component system, OmpR family, response regulator Irr (irr, K18987)
* two-component system, OmpR family, sensor histidine kinase GraS (graS, K19077) [EC 2.7.13.3]
* two-component system, OmpR family, response regulator protein GraR (graR, K19078)
* cationic antimicrobial peptide transport system ATP-binding protein (vraF, K19079)
* cationic antimicrobial peptide transport system permease protein (vraG, K19080)
* two-component system, OmpR family, sensor histidine kinase BraS/BceS (braS, bceS, K19081) [EC 2.7.13.3]
* two-component system, OmpR family, response regulator protein BraR/BceR (braR, bceR, K19082)
* bacitracin transport system ATP-binding protein (braD, bceA, K19083)
* bacitracin transport system permease protein (braE, bceB, K19084)
* two-component system, OmpR family, sensor histidine kinase PfeS (pfeS, pirS, K19609) [EC 2.7.13.3]
* two-component system, OmpR family, response regulator PfeR (pfeR, pirR, K19610)
* ferric enterobactin receptor (fepA, pfeA, K19611): E. coli fepA
* insecticidal toxin (fitD, mcf, K19615)
* two-component system, sensor histidine kinase and response regulator FitF (fitF, K19616) [EC 2.7.13.3]
* two-component system, response regulator FitH (fitH, K19617)
* LysR family transcriptional regulator, activator of insecticidal toxin (fitG, K19618)
* extracellular factor (EF) 3-hydroxypalmitic acid methyl ester biosynthesis protein (phcB, K19620)
* two-component system, sensor histidine kinase PhcS (phcS, K19621) [EC 2.7.13.3]
* two-component system, response regulator PhcR (phcR, K19622)
* LysR family transcriptional regulator, virulence genes transcriptional regulator (phcA, K19624)
* two-component system, NtrC family, response regulator HupR/HoxA (hupR, hoxA, K19641)
* two-component system, NtrC family, sensor histidine kinase HupT/HoxJ (hupT, hoxJ, K19661) [EC 2.7.13.3]
* LuxR family transcriptional regulator, quorum-sensing system regulator SolR (solR, cepR, K19666)
* transcriptional activator of eps genes (xpsR, K19667)
* cellulose 1,4-beta-cellobiosidase (CBH2, cbhA, K19668) [EC 3.2.1.91]
* osomolarity two-component system, sensor histidine kinase CHK1 (CHK1, K19690) [EC 2.7.13.3]
* osomolarity two-component system, sensor histidine kinase NIK1 (NIK1, TCSC, K19691) [EC 2.7.13.3]
* osomolarity two-component system, sensor histidine kinase TcsA (TCSA, K19692) [EC 2.7.13.3]
* two-component system, NarL family, sensor histidine kinase FusK (fusK, K20263) [EC 2.7.13.3]
* two-component system, NarL family, response regulator FusR (fusR, K20264)
* two-component system, LytTR family, sensor histidine kinase AgrC2 (agrC2, K20339) [EC 2.7.13.3]
* two-component system, LytTR family, response regulator AgrA2 (agrA2, K20340)
* lantibiotic bacteriocin (nisA, spaS, K20482)
* class I lanthipeptide synthase (lanB, nisB, K20483) [EC 3.13.2.4]
* class I lanthipeptide synthase (lanC, nisC, K20484) [EC 3.13.2.4]
* ATP-binding cassette, subfamily B, bacterial NisT/SpaT (nisT, spaT, K20485)
* lantibiotic leader peptide-processing serine protease (nisP, epiP, K20486) [EC 3.4.21.-]
* two-component system, OmpR family, lantibiotic biosynthesis sensor histidine kinase NisK/SpaK (nisK, spaK, K20487) [EC 2.7.13.3]
* two-component system, OmpR family, lantibiotic biosynthesis response regulator NisR/SpaR (nisR, spaR, K20488)
* lantibiotic immunity protein (nisI, K20489)
* lantibiotic transport system ATP-binding protein (nisF, spaF, K20490)
* lantibiotic transport system permease protein (nisE, spaE, K20491)
* lantibiotic transport system permease protein (nisG, spaG, K20492)
* lantibiotic transport system permease protein (epiG, K20494)
* transcriptional regulator of LEE operons (ler, K20552)
* two-component system, sensor histidine kinase SagS (sagS, K20973) [EC 2.7.13.3]
* two-component system, sensor histidine kinase (K20974) [EC 2.7.13.3]
* two-component system, sensor histidine kinase (K20975) [EC 2.7.13.3]
* histidine phosphotransfer protein HptB (hptB, K20976)
* two-component system, HptB-dependent secretion and biofilm response regulator (hsbR, K20977)
* HptB-dependent secretion and biofilm anti anti-sigma factor (hsbA, K20978)
* TRAP-type transport system permease protein (dctQM, siaT, K21393)
* cytochrome bd-II ubiquinol oxidase subunit AppX (appX, K22501) [EC 7.1.1.7]: E. coli appX
* two-component-system connector protein SafA (safA, K23236): E. coli safA
* RNA polymerase sigma-19 factor, ECF subfamily (fecI, prhI, K23514): E. coli fecI
* uptake hydrogenase small subunit (hupU, K23548) [EC 1.12.99.6]
* uptake hydrogenase large subunit (hupV, K23549) [EC 1.12.99.6]
* pyruvate/proton symporter (btsT, K23676): E. coli btsT
* hexose phosphate transport regulatory protein HptA (hptA, K25211)
* two-component system, sensor histidine kinase HptS (hptS, K25212) [EC 2.7.13.3]
* two-component system, response regulator HptR (hptR, K25213)
* low molecular weight protein-tyrosine phosphatase (wzb, etp, K25307) [EC 3.1.3.48]: E. coli etp, wzb
* modulator protein MzrA (mzrA, K25864): E. coli mzrA
* two-component system, NarL family, sensor histidine kinase PprA (pprA, K27076) [EC 2.7.13.3]
* two-component system, NarL family, response regulator PprB (pprB, K27077)
* spore coat protein U domain-containing protein, fimbrial subunit CupE1/2/3/6 (cupE, K27078)
* tight adherence protein D (tadD, K27079)
* tight adherence protein G (tadG, K27080)
* two-component system, NarL family, sensor histidine kinase DosT (dosT, K27105) [EC 2.7.13.3]
* two-component system, LytTR family, low-concentration pyruvate sensor kinase (btsS, K27882) [EC 2.7.13.3]: E. coli btsS
* two-component system, LytTR family, low-concentration pyruvate response regulator (btsR, K27883): E. coli btsR
* two-component system, LytTR family, high-concentration pyruvate sensor kinase (pyrS, K27884) [EC 2.7.13.3]: E. coli pyrS
* two-component system, LytTR family, high-concentration pyruvate response regulator (pyrR, K27885): E. coli pyrR
* two-component system, OmpR family, sensor histidine kinase QarB (qarB, K29137) [EC 2.7.13.3]
* two-component system, OmpR family, response regulator QarC (qarC, K29138)
* two-component system, OmpR family, response regulator QarA (qarA, K29139)
* rod-determining factor A (rdfA, K29140)
* smc-like protein Sph2/3/4 (sph2_3_4, K29141)
* two-component system, OmpR family, sensor histidine kinase HprS (hprS, K29146) [EC 2.7.13.3]: E. coli hprS
* two-component system, OmpR family, response regulator HprR (hprR, K29147): E. coli hprR
* two-component system, OmpR family, copper resistance response regulator CrdR (crdR, K29152)
* copper resistance determinant CrdA (crdA, K29153)
* two-component system, OmpR family, heme sensor histidine kinase HssS (hssS, K29154) [EC 2.7.13.3]
* two-component system, OmpR family, heme response regulator HssR (hssR, K29155)
* two-component system, OmpR family, copper resistance sensor histidine kinase CrdS (crdS, K29156) [EC 2.7.13.3]
* two component system, OmpR family, neurotoxin gene cluster sensor histidine kinase (K29209) [EC 2.7.13.3]
* two component system, OmpR family, neurotoxin gene cluster response regulator (K29210)

[Compounds]
* Oxygen (C00007)
* Orthophosphate (C00009)
* Pyruvate (C00022)
* L-Glutamate (C00025)
* Hydrogen peroxide (C00027)
* D-Glucose (C00031)
* Manganese (C00034)
* Oxaloacetate (C00036)
* Zinc cation (C00038)
* Succinate (C00042)
* L-Aspartate (C00049)
* L-Glutamine (C00064)
* Copper (C00070)
* Nitrite (C00088)
* D-Glucose 6-phosphate (C00092)
* Fumarate (C00122)
* (S)-Malate (C00149)
* Citrate (C00158)
* Acetoacetate (C00164)
* CO (C00237)
* Potassium cation (C00238)
* Nitrate (C00244)
* Hydrogen (C00282)
* Nickel (C00291)
* Magnesium cation (C00305)
* Ubiquinone (C00399)
* Nitric oxide (C00533)
* L-Noradrenaline (C00547)
* Nitrogen (C00697)
* L-Adrenaline (C00788)
* Menaquinone (C00828)
* L-Fucose (C01019)
* Trimethylamine N-oxide (C01104)
* Bacitracin (C01667)
* Tetrathionate (C02084)
* (3R)-3-Hydroxydodecanoyl-[acyl-carrier protein] (C05757)
* 2-Demethylmenaquinone (C05818)
* Fe-enterobactin (C06230)
* Vancomycin (C06689)
* Lead (C06696)
* Hemine (C06767)
* Polymyxin B (C11612)
* N-(3-(S)-Hydroxybutyryl)homoserine lactone (C11842)
* 3-Hydroxy-palmitic acid methyl ester (C11849)
* Ramoplanin A2 (C12008)
* Colistin sulfate (C13768)
* Fe3+ (C14819)
* AI-2 (C16421)
* 3',5'-Cyclic diGMP (C16463)
* CAI-1 (C16640)
* 12-Methyltetradecanoic acid (C16665)
* Hydroxyl radical (C16844)
* cis-11-Methyl-2-dodecenoic acid (C18206)
* Hypochlorous acid (C19697)
* AIP-1 (C21220)
* CSP (C21221)
* AIP-2 (C21241)
* AIP-3 (C21242)
* AIP-4 (C21243)
* AgrD1 peptide (C21245)
